PABPC3 (poly(A) binding protein, cytoplasmic 3)
Signalling relations curated in SPIKE. Organism: Homo sapiens.

Interacts with: CNBP (Y2H) [PMID 17145710, 17353931]